MNXR196959: beta-dihydromenaquinone-9,reduced ferredoxin:oxygen oxidoreductase (omega-hydroxylating)

Reaction: omega-Hydroxy-beta-dihydromenaquinone-9 (MNXM1368600) + 2 an oxidized ferredoxin [iron-sulfur] cluster (MNXM178) + H2O (WATER) = beta-Dihydromenaquinone-9 (MNXM1370047) + 2 a reduced ferredoxin [iron-sulfur] cluster (MNXM169) + 2 H(+) (MNXM1) + O2 (MNXM735438)
Mass and charge balanced.
Compounds:
- omega-Hydroxy-beta-dihydromenaquinone-9 (MNXM1368600; keggC:C21885), C56H82O3, charge 0, SMILES CC1=C(C/C=C(\C)CCCC(C)CC/C=C(\C)CC/C=C(\C)CC/C=C(\C)CC/C=C(\C)CC/C=C(\C)CC/C=C(\C)CC/C=C(\C)CO)C(=O)C2=CC=CC=C2C1=O
- an oxidized ferredoxin [iron-sulfur] cluster (MNXM178; metacycM:Oxidized-ferredoxins), Fe2S2*8, charge 2, SMILES [*][*][Fe+3]1([*][*])[S-2][Fe+3]([*][*])([*][*])[S-2]1
- H2O (WATER; mnx:WATER), H2O, charge 0, SMILES [H]O[H]
- beta-Dihydromenaquinone-9 (MNXM1370047; keggC:C21527), C56H82O2, charge 0, SMILES CC(C)=CCC/C(C)=C/CC/C(C)=C/CC/C(C)=C/CC/C(C)=C/CC/C(C)=C/CC/C(C)=C/CCC(C)CCC/C(C)=C/CC1=C(C)C(=O)C2=CC=CC=C2C1=O
- a reduced ferredoxin [iron-sulfur] cluster (MNXM169; metacycM:Reduced-ferredoxins), Fe2S2*8, charge 1, SMILES [*][*][Fe+2]1([*][*])[S-2][Fe+3]([*][*])([*][*])[S-2]1
- H(+) (MNXM1; mnx:PROTON), H, charge 1, SMILES [H+]
- O2 (MNXM735438; chebi:15379), O2, charge 0, SMILES O=O
EC numbers: 1.14.15.27 (beta-dihydromenaquinone-9 omega-hydroxylase)

The same reaction in each source database:
- KEGG R12073 (beta-dihydromenaquinone-9,reduced ferredoxin:oxygen oxidoreductase (omega-hydroxylating)): beta-Dihydromenaquinone-9 + 2 Reduced ferredoxin + Oxygen <=> omega-Hydroxy-beta-dihydromenaquinone-9 + 2 Oxidized ferredoxin + H2O
